Organism: Arabidopsis thaliana
Assembly: Heterotetramer

Components:
- jasmonates (CHEBI:24937), 1 copy
- zinc(2+) (CHEBI:29105), 3 copies
- COI1 (Coronatine-insensitive protein 1, UniProt O04197), 1 copy
- ASK21 (SKP1-like protein 21, UniProt Q8LF97), 1 copy
- RBX1A (RING-box protein 1a, UniProt Q940X7), 1 copy
- CUL1 (Cullin-1, UniProt Q94AH6), 1 copy

EC: 2.3.2.27
Evidence: biological system reconstruction evidence based on inference from background scientific knowledge used in manual assertion (ECO:0005547)
References: PMID 20927106, PMID 21554755

Complex: SCF(COI1) ubiquitin ligase complex, variant CUL1-RBX1A-ASK21
Complex Portal accession: CPX-1448
Also called: Cullin-RING Ligase 1 complex; Cullin-RING ubiquitin Ligase 1 complex; Cullin-Really Interesting New Gene E3 Ligase 1; Cullin-RING E3 ubiquitin ligase 1; CRL1 complex; SCF-COI1 ubiquitin-ligase complex

SCF(COI1) is a member of the SCF (Skp1-Cullin-F-box) E3 ubiquitin ligase family, which catalyse the last step of ubiquitination cascade, promoting transfer of ubiquitin from an E2 enzyme to form a covalent bond with a substrate lysine. It perceives jasmonate signal and degrades Jasmonate ZIM Domain (JAZ) proteins, which repress the transcription factor MYC2 (Q39204) that binds to cis-acting elements of jasmonate response genes.

Properties: CUL1 is rigid and elongated and functions as a scaffold in the complex. ASK21 binds to the N-terminal Cullin repeat region 1 of CUL1 (CR1) and acts as an adapter recruiting the F-box protein COI1 which binds jasmonate and the substrate JAZ proteins. RBX1A binds to the C-terminal cullin-homology domain of CUL1 (CH) and recruits the E2 enzyme. N-terminal tri-helical F-box motif of COI1 binds to ASK21 via its C-terminal horseshoe-shaped solenoid domain formed by 18 tandem leucine-rich repeats (LRR). The top surface of the COI1 LRR domain has three long intra-repeat loops (loop-2, loop-12 and loop-14) that are involved in hormone and polypeptide substrate binding. The short Glu200-Val220 sequence of JAZ family protein TIFY10A (Q9LMA8) functions as the JAZ1 degron. Inositol pentakisphosphate functions as a cofactor of COI1 and potentiates jasmonate perception by the complex.

Gene Ontology: jasmonic acid mediated signaling pathway (GO:0009867); response to jasmonic acid (GO:0009753); SCF ubiquitin ligase complex (GO:0019005)